SOCS1
Type: protein
Organism: Homo sapiens
Identifier: O15524
Protein name: Suppressor of cytokine signaling 1

Curated causal relations that act on it:
PTPN6 (Tyrosine-protein phosphatase non-receptor type 6) up-regulates SOCS1 by binding.
  Evidence (PMID 14551136; Homo sapiens): All together, our results indicate that shp-1 inhibits prlr and epor signaling by recruitment and targeting of socs-1 to jak2, highlighting a new mechanism of shp-1 regulation of cytokine-receptor signaling.

YES1 (Tyrosine-protein kinase Yes) stabilizes SOCS1 by phosphorylation at Tyr80 (LLDACGFyWGPLSVH).
  Evidence (PMID 31101761; Homo sapiens, lymphoma cell line): Samples from human lymphomas that often overexpress SOCS1 also displayed SRC family kinase activation, constitutive phosphorylation of SOCS1 on Y80, and SOCS1 cytoplasmic localization.

CSF1R (Macrophage colony-stimulating factor 1 receptor) increases the expression of SOCS1 by transcriptional regulation (indirect).
  Evidence (PMID 24890514; Homo sapiens): CSF-1R also induces the expression/activation of several other regulators of multipotent progenitor proliferation/differentiation (Fig. 4A). These include […] the adaptor proteins suppressor of cytokine signaling 1 (Socs1)

IFNG (Interferon gamma) increases the expression of SOCS1 by transcriptional regulation (indirect).
  Evidence (PMID 19482358; Homo sapiens): IFN-_ induces socs1 gene expression through an inducible factor

IRF1 (Interferon regulatory factor 1) increases the expression of SOCS1 by transcriptional regulation (indirect).
  Evidence (PMID 19482358; Homo sapiens): Socs1 expression is induced in the human keratinocytes HaCaT cell line through sequential activation of STAT1 and IRF-1

STAT1 (Signal transducer and activator of transcription 1-alpha/beta) increases the expression of SOCS1 by transcriptional regulation (indirect).
  Evidence (PMID 19482358; Homo sapiens): Socs1 expression is induced in the human keratinocytes HaCaT cell line through sequential activation of STAT1 and IRF-1

STAT6 (Signal transducer and activator of transcription 6) increases the expression of SOCS1 by transcriptional regulation.
  Evidence (PMID 17093501; Homo sapiens): We found that IL-4, like IFN-gamma, induces rapid de novo expression of SOCS-1 in primary macrophages. Induction of SOCS-1 gene expression by IL-4 is STAT6-dependent.

BLK (Tyrosine-protein kinase Blk) down-regulates the activity of SOCS1 by phosphorylation at Tyr80 (LLDACGFyWGPLSVH).
  Evidence (PMID 31101761; in vitro): These findings show that SOCS1 phosphorylation by the SRC family inhibits its tumor-suppressive activity, indicating that patients with increased SOCS1 phosphorylation may benefit from SRC family kinase inhibitors.

LYN (Tyrosine-protein kinase Lyn) down-regulates the activity of SOCS1 by phosphorylation at Tyr80 (LLDACGFyWGPLSVH).
  Evidence (PMID 31101761; in vitro): These findings show that SOCS1 phosphorylation by the SRC family inhibits its tumor-suppressive activity, indicating that patients with increased SOCS1 phosphorylation may benefit from SRC family kinase inhibitors.

SRC (Proto-oncogene tyrosine-protein kinase Src) down-regulates the activity of SOCS1 by phosphorylation at Tyr80 (LLDACGFyWGPLSVH).
  Evidence (PMID 31101761; in vitro): SOCS1 is phosphorylated on Y80 by SRC family kinase members SRC and YES1.

YES1 (Tyrosine-protein kinase Yes) down-regulates the activity of SOCS1 by phosphorylation at Tyr80 (LLDACGFyWGPLSVH).
  Evidence (PMID 31101761; in vitro): SOCS1 is phosphorylated on Y80 by SRC family kinase members SRC and YES1.